Organism: Limosilactobacillus fermentum (strain NBRC 3956 / LMG 18251) (Lactobacillus fermentum)

Sub-pathway: acetyl-CoA from acetate
Step 1 of 2: Acetate kinase, gene ackA (LAF_0550), UniProt B2GB54, EC 2.7.2.1
  acetate + ATP = acetyl phosphate + ADP [RHEA:11352]
  Cofactors: Mg(2+), Mn(2+)
  Location: Cytoplasm
  Evidence for the pathway: by sequence model

Pathway: acetyl-CoA biosynthesis (metabolic intermediate biosynthesis) in Limosilactobacillus fermentum (strain NBRC 3956 / LMG 18251) (Lactobacillus fermentum).
